Voltage-dependent calcium channel gamma-like subunit (gene TMEM37, UniProt Q8WXS4, HMDBP07569, locus 2q14.2); also called Neuronal voltage-gated calcium channel gamma-like subunit, Transmembrane protein 37

Organism: Homo sapiens
Location: Membrane; Multi-pass membrane protein (Potential)
General function: Involved in calcium channel activity
Specific function: Thought to stabilize the calcium channel in an inactivated (closed) state. Modulates calcium current when coexpressed with CACNA1G

Associated metabolites:
Calcium

References:
PMID 15815621, PMID 11738816